Automatic matches of the figure's words to Homo sapiens gene names (unchecked): INHBA, EGR1, INHBB, IER3, MAPK3, MAPK1

Caption: : Summary of the results found. Activin A sustains self-renewal through activation of IER3 expression. LPV impairs IER3 expression that impacts ERK1/2 phosphorylation and EGR1 expression. EGR1 downstream pathway is then affected. This implies a decrease in Activin A production and an impairment of the activin A autocrine signaling that alters proliferation and clonal expansion of APs.
Paper: Impairment of the activin A autocrine loop by lopinavir reduces self-renewal of distinct human adipose progenitors. Christophe Ravaud, et al. Sci Rep. 2017;7:2986. PMC5462747, F7
Pathway figure: : Summary of the results found
